Regulon: T-box(Thr) regulon
Species: Streptococcus mutans UA159
Database: RegPrecise 3
Biological process: Amino acid metabolism
Effector: Thr-tRNA
Regulator family: RF00230
Regulog: T-box(Thr) - Streptococcaceae
Regulator type: RNA regulatory element
Size: 2 genes in 1 operons
Method: comparative genomics reconstruction; positions are relative to the first gene's start codon

Regulated operons:
Operon SMU.1587c-thrS
  Element: TATAATAATTTTTGG... at -237 (score 80.8)
  SMU.1587c: hypothetical protein
  thrS (SMU.1586): Threonyl-tRNA synthetase (EC 6.1.1.3)
